Auxin biosynthesis

Functional roles, each with the reactions it catalyses.

Aromatic-L-amino-acid decarboxylase (EC 4.1.1.28)
  L-Tryptophan + H+ => CO2 + Tryptamine (rxn00484)
  L-Phenylalanine + H+ => CO2 + Phenethylamine (rxn00497)
  H+ + L-Tyrosine => CO2 + Tyramine (rxn00529)
  H+ + Indolepyruvate <=> CO2 + Indoleacetaldehyde (rxn01450)
Monoamine oxidase (1.4.3.4)
  H2O + O2 + Tyramine => NH3 + H2O2 + 4-Hydroxyphenylacetaldehyde (rxn01715)
  H2O + O2 + Aminoacetone => NH3 + H2O2 + 2-Oxopropanal (rxn01833)
Anthranilate phosphoribosyltransferase (EC 2.4.2.18)
  Anthranilate + PRPP => PPi + N-5-phosphoribosyl-anthranilate (rxn00791)
Phosphoribosylanthranilate isomerase (EC 5.3.1.24)
  N-5-phosphoribosyl-anthranilate <=> 1-(2-carboxyphenylamino)-1-deoxyribulose 5-phosphate (rxn02508)
Indole-3-pyruvate decarboxylase (EC 4.1.1.74)
  H+ + Indolepyruvate <=> CO2 + Indoleacetaldehyde (rxn01450)
Tryptophan synthase alpha chain (EC 4.2.1.20)
  L-Serine + indol => H2O + L-Tryptophan (rxn00474)
  Indoleglycerol phosphate <=> Glyceraldehyde3-phosphate + indol (rxn01682)
  L-Serine + Indoleglycerol phosphate <=> H2O + L-Tryptophan + Glyceraldehyde3-phosphate (rxn01964)
Tryptophan synthase beta chain (EC 4.2.1.20)
  L-Serine + indol => H2O + L-Tryptophan (rxn00474)
  Indoleglycerol phosphate <=> Glyceraldehyde3-phosphate + indol (rxn01682)
  L-Serine + Indoleglycerol phosphate <=> H2O + L-Tryptophan + Glyceraldehyde3-phosphate (rxn01964)

Class: Secondary Metabolism > Plant Hormones